SynGO synapse annotation of Rpl26
Organism: Mus musculus
Type: Gene Ontology causal activity model
Rationale: 14/5/2018 Pim rule: NAS_CPLX_1 rationale: Polyribosomes are present in dendritic spines (PMID:12165474, electron microscopy). RL26 is a generally accepted constituent of the ribosome. No functions of RL26 are known independent from the ribosomal complex. Inference to term 'ribosome (GO:0005840)' part_of 'postsynapse (GO:0098794)' is trivial. C_ref CC: PMID:12165474 (dendritic spine head) P_inf CC: SynGO ID #3162 P_inf CC additional: - Biesemann et al.(2014), PMID:24413018, TableS1, prep:synapse - Bayes et al.(2012), PMID:23071613, TableS1, prep:psd - Distler et al.(2014), PMID:25211037, Table S1, prep:synapse Complex membership: RL26 protein is a fixed member of the 60S ribosomal subunit complex. - Shown in crystal structure (PMID:28138070, see Fig.1, name: ul24) - GO annotations to 'structural constituent of ribosome' (ISO and IEA). Experimental description: "In-depth protein profiling of the postsynaptic density from mouse hippocampus using data-independent acquisition proteomics."
Gene products: Rpl26

Annotated activities:
1. activity of Rpl26 [author statement without traceable support: PMID 25211037]
   occurs in: ribosome (part of postsynapse) [PMID 25211037]